MNXR163200: UDP-N-acetylgalactosamine 6-dehydrogenase

Reaction: UDP-N-acetyl-alpha-D-galactosaminouronate (MNXM1094406) + 2 NADPH (MNXM738702) = UDP-N-acetyl-alpha-D-galactosamine (MNXM1100890) + 2 NADP(+) (MNXM5) + H2O (WATER)
Not balanced or not checked.
Compounds:
- UDP-N-acetyl-alpha-D-galactosaminouronate (MNXM1094406; biggM:udpacgala)
- NADPH (MNXM738702; chebi:57783), C21H26N7O17P3, charge -4, SMILES NC(=O)C1=CN([C@@H]2O[C@H](COP(=O)([O-])OP(=O)([O-])OC[C@H]3O[C@@H](N4C=NC5=C4N=CN=C5N)[C@H](OP(=O)([O-])[O-])[C@@H]3O)[C@@H](O)[C@H]2O)C=CC1
- UDP-N-acetyl-alpha-D-galactosamine (MNXM1100890; chebi:67138), C17H25N3O17P2, charge -2, SMILES CC(=O)N[C@H]1[C@@H](OP(=O)([O-])OP(=O)([O-])OC[C@H]2O[C@@H](N3C=CC(=O)NC3=O)[C@H](O)[C@@H]2O)O[C@H](CO)[C@H](O)[C@@H]1O
- NADP(+) (MNXM5; chebi:58349), C21H25N7O17P3, charge -3, SMILES NC(=O)C1=CC=C[N+]([C@@H]2O[C@H](COP(=O)([O-])OP(=O)([O-])OC[C@H]3O[C@@H](N4C=NC5=C4N=CN=C5N)[C@H](OP(=O)([O-])[O-])[C@@H]3O)[C@@H](O)[C@H]2O)=C1
- H2O (WATER; mnx:WATER), H2O, charge 0, SMILES [H]O[H]

The same reaction in each source database:
- BiGG UDPGALNAC6DH_2 (UDP-N-acetylgalactosamine 6-dehydrogenase): 3 H+ + 2 Nicotinamide adenine dinucleotide phosphate - reduced + UDP-N-acetyl-alpha-D-galactosaminouronate = H2O H2O + 2 Nicotinamide adenine dinucleotide phosphate + UDP-N-acetyl-D-galactosamine
